Pentose phosphate pathway in Leptospira borgpetersenii serovar Hardjo-bovis (strain L550)

Class: Carbohydrate degradation

Sub-pathway: D-glyceraldehyde 3-phosphate and beta-D-fructose 6-phosphate from D-ribose 5-phosphate and D-xylulose 5-phosphate (non-oxidative stage)
Step 2 of 3: Transaldolase, gene tal (LBL_1551), UniProt Q051I1, EC 2.2.1.2
  D-sedoheptulose 7-phosphate + D-glyceraldehyde 3-phosphate = D-erythrose 4-phosphate + beta-D-fructose 6-phosphate [RHEA:17053]
  Location: Cytoplasm
  Function: Transaldolase involved in the non-oxidative phase in the pentose phosphate pathway. Catalyzes the reversible conversion of sedoheptulose-7-phosphate and D-glyceraldehyde 3-phosphate into erythrose-4-phosphate and beta-D-fructose 6-phosphate. Transaldolase is important for the balance of metabolites in the pentose-phosphate pathway.
  Evidence for the pathway: by sequence model
